Pathway: tricarboxylic acid cycle
Organism: Staphylococcus carnosus (strain TM300)

Class: Carbohydrate metabolism

Sub-pathway: succinate from succinyl-CoA (ligase route)
Step 1 of 1: Succinate--CoA ligase [ADP-forming] subunit beta, gene sucC (Sca_0882), UniProt B9DPG0, EC 6.2.1.5
  succinyl-CoA + ADP + phosphate => succinate + ATP + CoA [RHEA:17661]
  succinyl-CoA + GDP + phosphate => GTP + succinate + CoA [RHEA:22120]
  Cofactors: Mg(2+)
  Function: Succinyl-CoA synthetase functions in the citric acid cycle (TCA), coupling the hydrolysis of succinyl-CoA to the synthesis of either ATP or GTP and thus represents the only step of substrate-level phosphorylation in the TCA. The beta subunit provides nucleotide specificity of the enzyme and binds the substrate succinate, while the binding sites for coenzyme A and phosphate are found in the alpha subunit.
  Evidence for the pathway: by sequence model
